MNXR105879: Y+LAT2 Utilized transport

Reaction: L-asparagine (MNXM1107821) [side 1] + Na(+) (MNXM27) [side 1] + L-arginine (MNXM739527) [side 2] = L-asparagine (MNXM1107821) [side 2] + Na(+) (MNXM27) [side 2] + L-arginine (MNXM739527) [side 1]
Mass and charge balanced. Transport between compartments.
Compounds:
- L-asparagine (MNXM1107821; chebi:58048), C4H8N2O3, charge 0, SMILES NC(=O)C[C@H]([NH3+])C(=O)[O-]
- Na(+) (MNXM27; chebi:29101), Na, charge 1, SMILES [Na+]
- L-arginine (MNXM739527; chebi:32682), C6H15N4O2, charge 1, SMILES NC(=[NH2+])NCCC[C@H]([NH3+])C(=O)[O-]

The same reaction in each source database:
- BiGG r1968 (Y+LAT2 Utilized transport): L-Asparagine [cytosol] + Sodium [cytosol] + L-Arginine [extracellular] = L-Arginine [cytosol] + L-Asparagine [extracellular] + Sodium [extracellular]
- VMH r1968: Sodium [extracellular] + L-asparagine [extracellular] + L-arginine [cytosol] => Sodium [cytosol] + L-asparagine [cytosol] + L-arginine [extracellular]
